ZAC
Class: ligand-gated ion channel
Family: ZAC
Genes: human ZACN

Ligands:
- Endogenous: Cu2+ (agonist; pEC50 5.4; human; PMID 26872532)
- Endogenous: H+ (agonist; pEC50 5.6; human; PMID 26872532)
- Endogenous: Zn2+ (agonist; pEC50 3.3-3.7; human; PMID 12381728, 26872532)
- Approved drug: tubocurarine (antagonist; pIC50 5.2; human; PMID 12381728)
- TTFB (allosteric modulator, antagonist; pIC50 5.5; human; PMID 34560054)
- Ca2+ (antagonist; pIC50 2.0; human; PMID 26872532)